EC 2.4.1.14: sucrose-phosphate synthase (BRENDA) (part 4 of 4)

Protein in Solanum chmielewskii: a high sucrose-accumulating cultivar [Wang 2014]
Natural substrates and products in Solanum chmielewskii: UDP-glucose + D-fructose 6-phosphate -> UDP + sucrose 6F-phosphate [Wang 2014]
Function in Solanum chmielewskii: metabolism (relationship between the contents of carbohydrate and sucrose metabolizing enzymes activities, overview) [Wang 2014]
Expression in Solanum chmielewskii: no significant correlation exists between the relative expression of sps and protein 14-3-3 [Wang 2014]
Source tissue in Solanum chmielewskii: fruit [Wang 2014]
Cloning in Solanum chmielewskii: gene sps, quantitative expression analysis by RT-PCR [Wang 2014]
Purification in Solanum chmielewskii: native enzyme partially from plant tissue by ammonium sulfate fractionation and dialysis [Wang 2014]
Names used in Solanum chmielewskii: SPS [Wang 2014]

Protein in Trifolium repens: ladino clover [Murata 1972]
Natural substrates and products in Trifolium repens: UDP-alpha-D-glucose + D-fructose 6-phosphate -> UDP + sucrose 6-phosphate (catalyzes the penultimate step of sucrose synthesis) [Murata 1972]
Substrates and products in Trifolium repens: UDP-alpha-D-glucose + D-fructose 6-phosphate -> UDP + sucrose 6-phosphate [Murata 1972]
Metals and ions in Trifolium repens: Mn2+ (inhibitory) [Murata 1972]
Inhibitors (-) in Trifolium repens: Mn2+ [Murata 1972]
KM in Trifolium repens: 3 mM for UDP-glucose [Murata 1972]
Source tissue in Trifolium repens: leaf [Murata 1972]

Protein in Halothermothrix orenii: studied in [Huynh 2005]; Hore_18210 (B8CZ51) [Chua 2008]
Crystal structure in Halothermothrix orenii: spsA protein crystallized in the monocyclic space group C2, with unit-cell parameters a = 154.2, b = 47.9, c = 103.16°, using hanging-drop vapour-diffusion method. Crystals diffract X-rays to a resolution limit of 3.01 A [Huynh 2005]; hanging-drop vapor diffusion technique at 25°C. Crystal structure of SPS and its complexes with the substrate D-fructose 6-phosphate and the product D-sucrose-6'-phosphate. SPS has two distinct Rossmann-fold domains with a large substrate binding cleft at the interdomain interface. Structures of two complexes show that both the substrate D-fructose 6-phosphate and the product D-fructose 6'-phosphate bind to the A-domain of SPS. Halothermothrix orenii may represent a valid model for the catalytic domain of plant SPSs and thus may provide useful insight into the reaction mechanism of the plant enzyme [Chua 2008]
Cloning in Halothermothrix orenii: expression in Escherichia coli [Huynh 2005]
Names used in Halothermothrix orenii: SPS [Huynh 2005, Chua 2008]; sucrose phosphate synthase [Huynh 2005]

Protein in Cucumis melo: studied in [Tian 2010]
Specific activity in Cucumis melo: enzyme activity during fruit development in wild-type and transgenic antisense plants, overview [Tian 2010]
Variants in Cucumis melo: enzyme downregulation by gene SPS1 antisense expression in transgenic plants using the CMV 35S promoter and Agrobacterium tumefaciens LBA4404 transfection. The transgenic plants show a phenotype with reduces sucrose phosphate synthase activity, fruit size and sucrose concentration, affected muskmelon leaf subcellular structure in SPS1 antisense muskmelon, overview [Tian 2010]
Cloning in Cucumis melo: gene SPS1, real-time quantitative RT-PCR analysis of SPS1 expression in wild-type and transgenic plants [Tian 2010]
Names used in Cucumis melo: SPS [Tian 2010]; SPS1 [Tian 2010]; sucrose phosphate synthase [Tian 2010]

Protein in Saccharum hybrid cultivar: SPSB (G3LZX6) [Falter 2016]
Natural substrates and products in Saccharum hybrid cultivar: UDP-alpha-D-glucose + D-fructose 6-phosphate -> UDP + sucrose 6-phosphate [Falter 2016]
Function in Saccharum hybrid cultivar: physiological function (transgenic Brachypodium distachyon plants reveal increased plant height at early growth stages and also higher biomass yield from fully senesced plants, which is increased up to 52% compared to wild type) [Falter 2016]
Cloning in Saccharum hybrid cultivar: expressed in Brachypodium distachyon inbred line Bd21 [Falter 2016]
Application in Saccharum hybrid cultivar: biofuel production (enzyme overexpression is used in molecular breeding of energy crops for optimizing yields of biomass and its utilization in second generation biofuel production) [Falter 2016]
Names used in Saccharum hybrid cultivar: SPS [Falter 2016]; sucrose-phosphate synthase B [Falter 2016]

Protein in Saccharum sp.: several cultivars., e.g. ROC20 and RB72-454 [Pan 2009]
Function in Saccharum sp.: metabolism (sucrose phosphate synthase, together with the soluble acid invertase, are the key enzymes in regulating sucrose accumulation in sugarcane stalk, overview) [Pan 2009]
Source tissue in Saccharum sp.: internode (enzyme activity in young intermodes of different cultivars, overview) [Pan 2009]; stem [Pan 2009]
Names used in Saccharum sp.: SPS [Pan 2009]; sucrose phosphate synthase [Pan 2009]

Protein in Brassica napus: rape [Murata 1972]
Natural substrates and products in Brassica napus: UDP-alpha-D-glucose + D-fructose 6-phosphate -> UDP + sucrose 6-phosphate (catalyzes the penultimate step of sucrose synthesis) [Murata 1972]
Substrates and products in Brassica napus: UDP-alpha-D-glucose + D-fructose 6-phosphate -> UDP + sucrose 6-phosphate [Murata 1972]
KM in Brassica napus: 4.2 mM for UDP-glucose [Murata 1972]
Source tissue in Brassica napus: leaf [Murata 1972]

Protein in Anabaena sp. 7119: studied in [Porchia 1996]
Natural substrates and products in Anabaena sp. 7119: UDP-alpha-D-glucose + D-fructose 6-phosphate -> UDP + sucrose 6-phosphate (catalyzes the penultimate step of sucrose synthesis) [Porchia 1996]
Substrates and products in Anabaena sp. 7119: ADP-glucose + D-fructose 6-phosphate -> ADP + sucrose 6-phosphate (only SPS-I) [Porchia 1996]; GDP-glucose + D-fructose 6-phosphate -> GDP + sucrose 6-phosphate (only SPS-I) [Porchia 1996]; UDP-alpha-D-glucose + D-fructose 6-phosphate -> UDP + sucrose 6-phosphate [Porchia 1996]

Protein in Deschampsia antarctica: studied in [Zuniga-Feest 2005]
Natural substrates and products in Deschampsia antarctica: UDP-alpha-D-glucose + D-fructose 6-phosphate -> UDP + sucrose 6-phosphate (high SPS activity in cold long days leading to hyper accumulation of sucrose appears to be among the features that permit Deschampsia antarctica to survive in the harsh Antarctic conditions) [Zuniga-Feest 2005]
Substrates and products in Deschampsia antarctica: UDP-alpha-D-glucose + D-fructose 6-phosphate -> UDP + sucrose 6-phosphate [Zuniga-Feest 2005]
Activators (+) in Deschampsia antarctica: although SPS activity does not display an endogenous rhythm of activity in continuous light, activation of SPS at the end of the dark period is observed. This activation is possibly controlled by covalent modification, because it is inhibited by okadaic acid while the SPS protein level does not significantly change. The highest SPS activity is observed after 21 days of cold acclimation under long day conditions. This increased activity is not related to an increase in SPS gene expression or protein content [Zuniga-Feest 2005]
Names used in Deschampsia antarctica: SPS [Zuniga-Feest 2005]

Protein in Musa acuminata: studied in [Lutfiyya 2007]; subgroup Cavendish, cv Giant governor [Roy Choudhury 2008]
Source tissue in Musa acuminata: fruit (ethylene strongly stimulates SPS transcript accumulation, auxin and cold treatment only marginally increase the abundance of SPS mRNA level, while wounding negatively regulates SPS gene expression. SPS transcript level is distinctly increased by constant exposure to white light. Protein level, enzymatic activity of SPS and sucrose synthesis are substantially increased by ethylene and increased exposure to white light conditions as compared to other treatments) [Roy Choudhury 2008]
Names used in Musa acuminata: SPS [Lutfiyya 2007, Roy Choudhury 2008]; sucrose phosphate synthase [Roy Choudhury 2008]

Protein in Musa sp.: studied in [Choudhury 2010]
Function in Musa sp.: physiological function (molecular mechanism of transcriptional regulation of banana sucrose phosphate synthase gene during fruit ripening by functions of various cis-acting regulatory elements, overview. Presence of specific trans-acting factors which showed specific interactions with ethylene, auxin, low temperature and light responsive elements in regulating SPS transcription) [Choudhury 2010]
Source tissue in Musa sp.: fruit (SPS gene expression during ripening, overview) [Choudhury 2010]
Cloning in Musa sp.: analysis of transient expression of SPS genes, functional significance of the various cis-acting regulatory elements present in banana SPS promoter in regulating SPS expression during ripening [Choudhury 2010]
Names used in Musa sp.: SPS [Choudhury 2010]

Protein in Atriplex spongiosa: studied in [Lunn 1997]
Natural substrates and products in Atriplex spongiosa: UDP-alpha-D-glucose + D-fructose 6-phosphate -> UDP + sucrose 6-phosphate (catalyzes the penultimate step of sucrose synthesis) [Lunn 1997]
Substrates and products in Atriplex spongiosa: UDP-alpha-D-glucose + D-fructose 6-phosphate -> UDP + sucrose 6-phosphate [Lunn 1997]
Source tissue in Atriplex spongiosa: leaf (activity almost exclusively located in mesophyll) [Lunn 1997]

Protein in Echinochloa crus-galli / Sorghum bicolor: studied in [Lunn 1997]
Natural substrates and products in Echinochloa crus-galli / Sorghum bicolor: UDP-alpha-D-glucose + D-fructose 6-phosphate -> UDP + sucrose 6-phosphate (catalyzes the penultimate step of sucrose synthesis) [Lunn 1997]
Substrates and products in Echinochloa crus-galli / Sorghum bicolor: UDP-alpha-D-glucose + D-fructose 6-phosphate -> UDP + sucrose 6-phosphate [Lunn 1997]
Source tissue in Echinochloa crus-galli / Sorghum bicolor: leaf (5 resp. 35% of total leaf enzyme located in bundle sheath cells) [Lunn 1997]

Protein in Gossypium hirsutum: cotton [Babb 2001]
Natural substrates and products in Gossypium hirsutum: UDP-alpha-D-glucose + D-fructose 6-phosphate -> UDP + sucrose 6-phosphate (catalyzes the penultimate step of sucrose synthesis) [Babb 2001]; UDP-alpha-D-glucose + D-fructose 6-phosphate -> UDP + sucrose 6-phosphate (supports synthesis of secondary wall cellulose by releasing UDP-glucose from sucrose) [Babb 2001]
Substrates and products in Gossypium hirsutum: UDP-alpha-D-glucose + D-fructose 6-phosphate <=> UDP + sucrose 6-phosphate [Babb 2001]

Protein in Zinnia elegans: cultered mesophyll cells [Babb 2001]
Natural substrates and products in Zinnia elegans: UDP-alpha-D-glucose + D-fructose 6-phosphate -> UDP + sucrose 6-phosphate (catalyzes the penultimate step of sucrose synthesis) [Babb 2001]; UDP-alpha-D-glucose + D-fructose 6-phosphate -> UDP + sucrose 6-phosphate (supports synthesis of secondary wall cellulose by releasing UDP-glucose from sucrose) [Babb 2001]
Substrates and products in Zinnia elegans: UDP-alpha-D-glucose + D-fructose 6-phosphate <=> UDP + sucrose 6-phosphate [Babb 2001]

Protein in Klebsormidium flaccidum: KfSPP (G1UJV3) [Nagao 2012]
Natural substrates and products in Klebsormidium flaccidum: UDP-alpha-D-glucose + D-fructose 6-phosphate -> UDP + sucrose 6-phosphate [Nagao 2012]
Function in Klebsormidium flaccidum: metabolism (the sucrose phosphate synthase reaction is the key enzymatic step in sucrose synthesis in plants. Sucrose phosphate phosphatase and sucrose phosphate synthase catalyze sequential reactions in sucrose synthesis in green plant cells, the interaction between decreased sucrose phosphate phosphatase activity and sucrose phosphate synthase activity may alter sucrose synthesis during cold acclimation in Klebsormidium flaccidum, enzyme regulation, overview) [Nagao 2012]
Names used in Klebsormidium flaccidum: SPS [Nagao 2012]

Protein in Triticum turgidum subsp. durum: studied in [Fresneau 2007]
Source tissue in Triticum turgidum subsp. durum: leaf (SPS activity increases during slow dehydration, being stimulated by 30% when net CO2 assimilation declines by 40%. SPS activity of stressed leaves kept 4 h in air containing 5% CO2 or 2 d after rewatering is slightly increased or unchanged, respectively. SPS activity of well-hydrated leaves is hardly affected by low CO2. Increased SPS activity is mimicked, in nonstressed leaves, by a rapid dehydration within 4 h and by abscisic acid fed through the transpiration stream. Increase in SPS activity could be linked to ABA-based signalling during a drought stress) [Fresneau 2007]
Names used in Triticum turgidum subsp. durum: SPS [Fresneau 2007]

Protein in Actinidia chinensis / Actinidia deliciosa / Brassica rapa / Citrus unshiu / Craterostigma plantagineum / Gloeobacter violaceus / Mangifera indica / Nicotiana tabacum / Nostoc punctiforme / Oncidium Goldiana / Pinus pinaster / Pirellula sp. / Prochlorococcus marinus / Synechococcus marinus / Thermosynechococcus vestitus / Vicia faba / Viscum album: studied in [Lutfiyya 2007]
Names used in Actinidia chinensis / Actinidia deliciosa / Brassica rapa / Citrus unshiu / Craterostigma plantagineum / Gloeobacter violaceus / Mangifera indica / Nicotiana tabacum / Nostoc punctiforme / Oncidium Goldiana / Pinus pinaster / Pirellula sp. / Prochlorococcus marinus / Synechococcus marinus / Thermosynechococcus vestitus / Vicia faba / Viscum album: SPS [Lutfiyya 2007]

Protein in Sporobolus stapfianus: Gandoger [Whittaker 2007]
Source tissue in Sporobolus stapfianus: leaf (significant increases in SPS in the initial phase of dehydration. The next phase of dehydration is characterized by changes in metabolism coinciding with net hexose sugar phosphorylation. This phase is characterized by a further significant increase in sucrose accumulation, with increased rates of net sucrose accumulation and maximum rates of SPS activity measured under both saturating and limiting conditions. SPS protein is also increased) [Whittaker 2007]

Protein in Arabidopsis thaliana Col-0: SPS1 (Q94BT0) (isozyme SPSA1; gene AtSPS5b or sps1) [Maloney 2015]
Natural substrates and products in Arabidopsis thaliana Col-0: UDP-glucose + D-fructose 6-phosphate -> UDP + sucrose 6F-phosphate [Maloney 2015]

Protein in Saccharum hybrid cultivar ROC22: SPSB (G3LZX6) [Falter 2016]
Natural substrates and products in Saccharum hybrid cultivar ROC22: UDP-alpha-D-glucose + D-fructose 6-phosphate -> UDP + sucrose 6-phosphate [Falter 2016]

Protein in Sporobolus stapfianus Gandoger: Gandoger [Whittaker 2007]

References:
[Murata 1972] Murata, T. Sucrose phosphate synthetase from various plant origins (1972), Agric. Biol. Chem., 36, 1877-1884.
[Porchia 1996] Porchia, A.C.; Salerno, G.L. Sucrose biosynthesis in a prokaryotic organism: Presence of two sucrose-phosphate synthases in Anabaena with remarkable differences compared with the plant enzymes (1996), Proc. Natl. Acad. Sci. USA, 93, 13600-13604.
[Lunn 1997] Lunn, J.E.; Furbank, R.T. Localisation of sucrose-phosphate synthase and starch in leaves of C4 plants (1997), Planta, 202, 106-111.
[Babb 2001] Babb, V.M.; Haigler, C.H. Sucrose phosphate synthase activity rises in correlation with high-rate cellulose synthesis in three heterotrophic systems (2001), Plant Physiol., 127, 1234-1242.
[Huynh 2005] Huynh, F.; Tan, T.C.; Swaminathan, K.; Patel, B.K.C. Expression, purification and preliminary crystallographic analysis of sucrose phosphate synthase (SPS) from Halothermothrix orenii (2005), Acta Crystallogr. Sect. F, 61, 116-117.
[Zuniga-Feest 2005] Zuniga-Feest, A.; Ort, D.R.; Gutierrez, A.; Gidekel, M.; Bravo, L.A.; Corcuera, L.J. Light regulation of sucrose-phosphate synthase activity in the freezing-tolerant grass Deschampsia antarctica (2005), Photosynth. Res., 83, 75-86.
[Lutfiyya 2007] Lutfiyya, L.L.; Xu, N.; D’Ordine, R.L.; Morrell, J.A.; Miller, P.W.; Duff, S.M.G. Phylogenetic and expression analysis of sucrose phosphate synthase isozymes in plants (2007), J. Plant Physiol., 164, 923-933.
[Fresneau 2007] Fresneau, C.; Ghashghaie, J.; Cornic, G. Drought effect on nitrate reductase and sucrose-phosphate synthase activities in wheat (Triticum durum L.): role of leaf internal CO2 (2007), J. Exp. Bot., 58, 2983-2992.
[Whittaker 2007] Whittaker, A.; Martinelli, T.; Farrant, J.M.; Bochicchio, A.; Vazzana, C. Sucrose phosphate synthase activity and the co-ordination of carbon partitioning during sucrose and amino acid accumulation in desiccation-tolerant leaf material of the C4 resurrection plant Sporobolus stapfianus during dehydration (2007), J. Exp. Bot., 58, 3775-3787.
[Chua 2008] Chua, T.K.; Bujnicki, J.M.; Tan, T.C.; Huynh, F.; Patel, B.K.; Sivaraman, J. The structure of sucrose phosphate synthase from Halothermothrix orenii reveals its mechanism of action and binding mode (2008), Plant Cell, 20, 1059-1072.
[Roy Choudhury 2008] Roy Choudhury, S.; Roy, S.; Das, R.; Sengupta, D.N. Differential transcriptional regulation of banana sucrose phosphate synthase gene in response to ethylene, auxin, wounding, low temperature and different photoperiods during fruit ripening and functional analysis of banana SPS gene promoter (2008), Planta, 229, 207-223.
[Tian 2010] Tian, H.; Ma, L.; Zhao, C.; Hao, H.; Gong, B.; Yu, X.; Wang, X. Antisense repression of sucrose phosphate synthase in transgenic muskmelon alters plant growth and fruit development (2010), Biochem. Biophys. Res. Commun., 393, 365-370.
[Pan 2009] Pan, Y.; Luo, H.; Li, Y. Soluble acid invertase and sucrose phosphate synthase: Key enzymes in regulating sucrose accumulation in sugarcane stalk (2009), Sugar Tech., 11, 28-33.
[Choudhury 2010] Choudhury, S.; Roy, S.; Singh, S.; Sengupta, D. Understanding the molecular mechanism of transcriptional regulation of banana sucrose phosphate synthase (SPS) gene during fruit ripening: an insight into the functions of various cis-acting regulatory elements (2010), Plant Signal. Behav., 5, 553-557.
[Nagao 2012] Nagao, M.; Uemura, M. Sucrose phosphate phosphatase in the green alga Klebsormidium flaccidum (Streptophyta) lacks an extensive C-terminal domain and differs from that of land plants (2012), Planta, 235, 851-861.
[Maloney 2015] Maloney, V.J.; Park, J.Y.; Unda, F.; Mansfield, S.D. Sucrose phosphate synthase and sucrose phosphate phosphatase interact in planta and promote plant growth and biomass accumulation (2015), J. Exp. Bot., 66, 4383-4394.
[Wang 2014] Wang, L.; Cui, N.; Zhao, X.; Fan, H.; Li, T. Accumulation of carbohydrate and regulation of 14-3-3 protein on sucrose phosphate synthase (SPS) activity in two tomato species (2014), J. Integr. Agric., 13, 358-364.
[Falter 2016] Falter, C.; Voigt, C. Improving biomass production and saccharification in Brachypodium distachyon through overexpression of a sucrose-phosphate synthase from sugarcane (2016), J. Plant Biochem. Biotechnol., 25, 311-318 .